# SAM-IV regulon

Organism: Mycobacterium sp. JLS
Source: RegPrecise 3
Regulator type: RNA regulatory element
Size: 4 genes in 2 operons
Method: comparative genomics reconstruction; positions are relative to the first gene's start codon

Regulated operons:
Operon Mjls_0848
  Element: AGCTCACGAGCGGAC... at -143 (score 45)
  Mjls_0848: Hypothetical protein
Operon metY-metX-Mjls_1233
  Element: CGGTCATGAGTGCCA... at -162 (score 107.4)
  metY (Mjls_1235): O-acetylhomoserine sulfhydrylase (EC 2.5.1.49) / O-succinylhomoserine sulfhydrylase (EC 2.5.1.48)
  metX (Mjls_1234): Homoserine O-acetyltransferase (EC 2.3.1.31)
  Mjls_1233: Methyltransferase (EC 2.1.1.-)

Biological process: Sulfur metabolism
Effector: S-adenosylmethionine
Regulator family: RF00634
Regulog: SAM-IV - Mycobacteriaceae
